Pathway figure: Working model for regulation of muscle regeneration by the TWEAK/Fn14 pathway
Paper: TWEAK, via its receptor Fn14, is a novel regulator of mesenchymal progenitor cells and skeletal muscle regeneration. Mahasweta Girgenrath, et al. EMBO J. 2006 Dec 13;25(24):5826-5839. PMC1698888, F8
Automatic matches of the figure's words to Homo sapiens gene names (unchecked): CYP27A1, CXCL2, CXCL9, PF4, CXCL10, CXCL14, CXCL13, TNFRSF12A, CXCL8, TNFSF12, CXCL11, CXCL3, PPBP, CXCL1, CXCL6, CXCL5, CXCL12

Caption: A working model for regulation of muscle regeneration by the TWEAK/Fn14 pathway. Cardiotoxin-induced injury triggers release of soluble factors that recruit early inflammatory cells and induce Fn14 expression on muscle precursor cells. Secreted by infiltrating inflammatory cells, TWEAK engages Fn14 and promotes the proliferation and activation of myoblasts, which can in turn contribute to a robust inflammatory response by producing additional chemotactant. The TWEAK/Fn14 pathway therefore positively contributes to muscle regeneration by promoting cellular crosstalk between inflammatory cells and muscle precursor cells.
